Relations of Homo sapiens USP17L30 in Comparative Toxicogenomics Database, through Pathway Commons

USP17L30 is affected by Copper [PMID 24690739]; disulfiram [PMID 24690739].